EC 2.5.1.147: 5-amino-6-(D-ribitylamino)uracil-L-tyrosine 4-hydroxyphenyl transferase (BRENDA)
Synonyms: CbiF, cofH, EC 2.5.1.77, fbiC, FO synthase, MjCofH, MSMEG_5126
MetaCyc pathways: 3PG-factor 420 biosynthesis; factor 420 biosynthesis I (archaea); factor 420 biosynthesis II (mycobacteria)

Protein in Mycolicibacterium smegmatis: studied in [Graham 2003]; MSMEG_5126 (A0R2I4) [Guerra-Lopez 2007]
Natural substrates and products in Mycolicibacterium smegmatis: 5-amino-6-(D-ribitylamino)uracil + L-tyrosine + S-adenosyl-L-methionine -> 5-amino-5-(4-hydroxybenzyl)-6-(D-ribitylimino)-5,6-dihydrouracil + 2-iminoacetate + L-methionine + 5'-deoxyadenosine (the reaction is catalzed by the bifunctional FO synthase (EC 2.5.1.147/EC 4.3.1.32)) [Guerra-Lopez 2007]
Substrates and products in Mycolicibacterium smegmatis: 5-amino-6-(D-ribitylamino)uracil + L-tyrosine + S-adenosyl-L-methionine -> 5-amino-5-(4-hydroxybenzyl)-6-(D-ribitylimino)-5,6-dihydrouracil + 2-iminoacetate + L-methionine + 5'-deoxyadenosine (the reaction is catalzed by the bifunctional FO synthase (EC 2.5.1.147/EC 4.3.1.32)) [Graham 2003]
Metals and ions in Mycolicibacterium smegmatis: Fe2+ (after activation with Fe2+, HS-, S-adenosyl-L-methionine and dithionite, activity increases almost 10fold) [Graham 2003]
Activators (+) in Mycolicibacterium smegmatis: Dithionite (after activation with Fe2+, HS-, S-adenosyl-L-methionine and dithionite, activity increases almost 10fold) [Graham 2003]
Function in Mycolicibacterium smegmatis: metabolism (the enzyme is involved in the production of 7,8-didemethyl-8-hydroxy-5-deazariboflavin, the precursor of the redox cofactor coenzyme F420. In the actinomycetes, cofG and cofH are fused, encoding a single FbiC polypeptide, the bifunctional FO synthase (EC 2.5.1.147/EC 4.3.1.32)) [Graham 2003]; metabolism (the enzyme is involved in biosynthesis cofactor coenzyme F420) [Guerra-Lopez 2007]
Expression in Mycolicibacterium smegmatis: cloning of the fused Mycobacterium smegmatis fbiC gene and heterologous expression of the bifunctional MsFbiC in Escherichia coli [Graham 2003]
Molecular weight in Mycolicibacterium smegmatis: 88000 Da (SDS-PAGE) [Graham 2003]
Thermal stability in Mycolicibacterium smegmatis: 70 °C (activity is not significantly reduced during incubations at 70°C) [Graham 2003]
Names used in Mycolicibacterium smegmatis: fbiC (gene name, bifunctional FO synthase (EC 2.5.1.147/EC 4.3.1.32). In the actinomycetes, cofG and cofH are fused, encoding a single FbiC polypeptide) [Graham 2003]; FO synthase [Guerra-Lopez 2007]; MSMEG_5126 (gene name, bifunctional FO synthase (EC 2.5.1.147/EC 4.3.1.32)) [Guerra-Lopez 2007]

Protein in Methanocaldococcus jannaschii: cofH (Q58826) [Graham 2003, Philmus 2015]
Natural substrates and products in Methanocaldococcus jannaschii: 5-amino-6-(D-ribitylamino)uracil + L-tyrosine + S-adenosyl-L-methionine -> 5-amino-5-(4-hydroxybenzyl)-6-(D-ribitylimino)-5,6-dihydrouracil + 2-iminoacetate + L-methionine + 5'-deoxyadenosine (the enzyme is involved in the production of 7,8-didemethyl-8-hydroxy-5-deazariboflavin (FO), the precursor of the redox cofactor coenzyme F420) [Philmus 2015]
Substrates and products in Methanocaldococcus jannaschii: 5-amino-6-(D-ribitylamino)uracil + L-tyrosine + S-adenosyl-L-methionine -> 5-amino-5-(4-hydroxybenzyl)-6-(D-ribitylimino)-5,6-dihydrouracil + 2-iminoacetate + L-methionine + 5'-deoxyadenosine [Graham 2003, Philmus 2015]
Function in Methanocaldococcus jannaschii: metabolism (the enzyme is involved in the production of 7,8-didemethyl-8-hydroxy-5-deazariboflavin, the precursor of the redox cofactor coenzyme F420) [Graham 2003]; metabolism (the enzyme is involved in the production of 7,8-didemethyl-8-hydroxy-5-deazariboflavin (FO), the precursor of the redox cofactor coenzyme F420) [Philmus 2015]
Expression in Methanocaldococcus jannaschii: heterologous expression in Escherichia coli and functional characterization in vitro. MjCofH is expressed as a fusion protein with an N-terminal polyhistidine tag. The His-tagged protein is strongly expressed in Escherichia coli but is slightly more soluble than the untagged protein [Graham 2003]
Molecular weight in Methanocaldococcus jannaschii: 40000 Da (SDS-PAGE) [Graham 2003]
Names used in Methanocaldococcus jannaschii: cofH [Graham 2003, Philmus 2015]; MjCofH [Graham 2003, Philmus 2015]

Protein in Mycobacterium tuberculosis variant bovis: fbiC (Q7U0G9) [Choi 2002]
Function in Mycobacterium tuberculosis variant bovis: malfunction (four independent mutants that can not make F420 or the biosynthesis intermediate FO contain transposons inserted in the Mycobacterium bovis gene fbiC) [Choi 2002]; metabolism (the enzyme is essential for F420 production) [Choi 2002]
Cloning in Mycobacterium tuberculosis variant bovis: His-tagged FbiC overexpressed in Escherichia coli [Choi 2002]
Names used in Mycobacterium tuberculosis variant bovis: fbiC (gene name, bifunctional FO synthase (EC 2.5.1.147/EC 4.3.1.32)) [Choi 2002]

Protein in Methanocaldococcus jannaschii DSM 2661: cofH (Q58826) [Graham 2003, Philmus 2015]
Natural substrates and products in Methanocaldococcus jannaschii DSM 2661: 5-amino-6-(D-ribitylamino)uracil + L-tyrosine + S-adenosyl-L-methionine -> 5-amino-5-(4-hydroxybenzyl)-6-(D-ribitylimino)-5,6-dihydrouracil + 2-iminoacetate + L-methionine + 5'-deoxyadenosine (the enzyme is involved in the production of 7,8-didemethyl-8-hydroxy-5-deazariboflavin (FO), the precursor of the redox cofactor coenzyme F420) [Philmus 2015]
Substrates and products in Methanocaldococcus jannaschii DSM 2661: 5-amino-6-(D-ribitylamino)uracil + L-tyrosine + S-adenosyl-L-methionine -> 5-amino-5-(4-hydroxybenzyl)-6-(D-ribitylimino)-5,6-dihydrouracil + 2-iminoacetate + L-methionine + 5'-deoxyadenosine [Graham 2003, Philmus 2015]

Protein in Mycolicibacterium smegmatis mc2 155: MSMEG_5126 (A0R2I4) [Guerra-Lopez 2007]
Natural substrates and products in Mycolicibacterium smegmatis mc2 155: 5-amino-6-(D-ribitylamino)uracil + L-tyrosine + S-adenosyl-L-methionine -> 5-amino-5-(4-hydroxybenzyl)-6-(D-ribitylimino)-5,6-dihydrouracil + 2-iminoacetate + L-methionine + 5'-deoxyadenosine (the reaction is catalzed by the bifunctional FO synthase (EC 2.5.1.147/EC 4.3.1.32)) [Guerra-Lopez 2007]

References:
[Graham 2003] Graham, D.E.; Xu, H.; White, R.H. Identification of the 7,8-didemethyl-8-hydroxy-5-deazariboflavin synthase required for coenzyme F(420) biosynthesis (2003), Arch. Microbiol., 180, 455-464 .
[Philmus 2015] Philmus, B.; Decamps, L.; Berteau, O.; Begley, T. Biosynthetic versatility and coordinated action of 5'-deoxyadenosyl radicals in deazaflavin biosynthesis (2015), J. Am. Chem. Soc., 137, 5406-5413 .
[Choi 2002] Choi, K.P.; Kendrick, N.; Daniels, L. Demonstration that fbiC is required by Mycobacterium bovis BCG for coenzyme F(420) and FO biosynthesis (2002), J. Bacteriol., 184, 2420-2428 .
[Guerra-Lopez 2007] Guerra-Lopez, D.; Daniels, L.; Rawat, M. Mycobacterium smegmatis mc2 155 fbiC and MSMEG_2392 are involved in triphenylmethane dye decolorization and coenzyme F420 biosynthesis (2007), Microbiology, 153, 2724-2732 .